# taselisib
Type: synthetic organic

Targets:
1. phosphatidylinositol-4,5-bisphosphate 3-kinase catalytic subunit alpha [PIK3CA] (inhibitor, inhibition; pKi 10.1; human)
2. phosphatidylinositol-4,5-bisphosphate 3-kinase catalytic subunit alpha [PIK3CA] (inhibitor, inhibition; pKi 9.5; human; PMID 23662903)
3. phosphatidylinositol-4,5-bisphosphate 3-kinase catalytic subunit beta [PIK3CB] (inhibitor, inhibition; pKi 8.0; human; PMID 23662903)
4. phosphatidylinositol-4,5-bisphosphate 3-kinase catalytic subunit beta [PIK3CB] (inhibitor, inhibition; pKi 7.3; human)
5. phosphatidylinositol-4,5-bisphosphate 3-kinase catalytic subunit delta [PIK3CD] (inhibitor, inhibition; pKi 10.1; human)
6. phosphatidylinositol-4,5-bisphosphate 3-kinase catalytic subunit delta [PIK3CD] (inhibitor, inhibition; pKi 9.7; human; PMID 23662903)
7. phosphatidylinositol-4,5-bisphosphate 3-kinase catalytic subunit gamma [PIK3CG] (inhibitor, inhibition; pKi 8.8; human)
8. phosphatidylinositol-4,5-bisphosphate 3-kinase catalytic subunit gamma [PIK3CG] (inhibitor, inhibition; pKi 9.0; human; PMID 23662903)